Purine and Pyrimidine Biosynthesis in Escherichia coli str. K-12 substr. MG1655
Subsystem of iAF1260b, a genome-scale metabolic model of Escherichia coli str. K-12 substr. MG1655. It holds 25 reactions and 22 genes.
The model file names no subsystems; reactions are grouped by the subsystem or pathway that their identifiers have in BiGG, VMH, KEGG or MetaCyc, so a group may be only a fragment of its pathway.

1. Phosphoribosylaminoimidazole carboxylase (mutase rxn) (AIRC3), EC 5.4.99.18
   5-amino-1-(5-phospho-D-ribosyl)imidazole-4-carboxylate ⇌ 5-phosphoribosyl-5-carboxyaminoimidazole  (cytosol)
   Genes: purE

2. Aspartate carbamoyltransferase (ASPCT), EC 2.1.3.2
   L-Aspartate + Carbamoyl phosphate → N-Carbamoyl-L-aspartate + H+ + Phosphate  (cytosol)
   Genes: pyrB and pyrI

3. Dihydroorotase (DHORTS), EC 3.5.2.3
   (S)-Dihydroorotate + H2O ⇌ N-Carbamoyl-L-aspartate + H+  (cytosol)
   Genes: pyrC

4. CTP synthase (glutamine) (CTPS2), EC 6.3.4.2
   ATP + L-Glutamine + H2O + UTP → ADP + CTP + L-Glutamate + 2 H+ + Phosphate  (cytosol)
   Genes: pyrG

5. Dihydoorotic acid dehydrogenase (quinone8) (DHORD2)
   (S)-Dihydroorotate + Ubiquinone-8 → Orotate + Ubiquinol-8  (cytosol)
   Genes: pyrD

6. Orotate phosphoribosyltransferase (ORPT), EC 2.4.2.10
   Orotidine 5'-phosphate + Diphosphate ⇌ Orotate + 5-Phospho-alpha-D-ribose 1-diphosphate  (cytosol)
   Genes: pyrE

7. Glutamine phosphoribosyldiphosphate amidotransferase (GLUPRT), EC 2.4.2.14
   L-Glutamine + H2O + 5-Phospho-alpha-D-ribose 1-diphosphate → L-Glutamate + Diphosphate + 5-Phospho-beta-D-ribosylamine  (cytosol)
   Genes: purF

8. Phosphoribosylglycinamide synthase (PRAGSr), EC 6.3.4.13
   ATP + Glycine + 5-Phospho-beta-D-ribosylamine ⇌ ADP + N1-(5-Phospho-D-ribosyl)glycinamide + H+ + Phosphate  (cytosol)
   Genes: purD

9. Phosphoribosylglycinamide formyltransferase (GARFT), EC 2.1.2.2
   10-Formyltetrahydrofolate + N1-(5-Phospho-D-ribosyl)glycinamide ⇌ N2-Formyl-N1-(5-phospho-D-ribosyl)glycinamide + H+ + 5,6,7,8-Tetrahydrofolate  (cytosol)
   Genes: purN

10. Phosphoribosylformylglycinamidine synthase (PRFGS), EC 6.3.5.3
   ATP + N2-Formyl-N1-(5-phospho-D-ribosyl)glycinamide + L-Glutamine + H2O → ADP + 2-(Formamido)-N1-(5-phospho-D-ribosyl)acetamidine + L-Glutamate + H+ + Phosphate  (cytosol)
   Genes: purL

11. Phosphoribosylaminoimidazole synthase (PRAIS), EC 6.3.3.1
   ATP + 2-(Formamido)-N1-(5-phospho-D-ribosyl)acetamidine → ADP + 5-amino-1-(5-phospho-D-ribosyl)imidazole + 2 H+ + Phosphate  (cytosol)
   Genes: purM

12. Phosphoribosylaminoimidazole carboxylase (AIRC2), EC 6.3.4.18
   5-amino-1-(5-phospho-D-ribosyl)imidazole + ATP + Bicarbonate → 5-phosphoribosyl-5-carboxyaminoimidazole + ADP + H+ + Phosphate  (cytosol)
   Genes: purK

13. Phosphoribosylaminoimidazolecarboxamide formyltransferase (AICART), EC 2.1.2.3
   10-Formyltetrahydrofolate + 5-Amino-1-(5-Phospho-D-ribosyl)imidazole-4-carboxamide ⇌ 5-Formamido-1-(5-phospho-D-ribosyl)imidazole-4-carboxamide + 5,6,7,8-Tetrahydrofolate  (cytosol)
   Genes: purH

14. IMP cyclohydrolase (IMPC), EC 2.1.2.3, 3.5.4.10
   H2O + IMP ⇌ 5-Formamido-1-(5-phospho-D-ribosyl)imidazole-4-carboxamide  (cytosol)
   Genes: purH

15. GAR transformylase-T (GART), EC 2.1.2.-
   ATP + Formate + N1-(5-Phospho-D-ribosyl)glycinamide → ADP + N2-Formyl-N1-(5-phospho-D-ribosyl)glycinamide + H+ + Phosphate  (cytosol)
   Genes: purT

16. Dihydroorotic acid (menaquinone-8) (DHORD5)
   (S)-Dihydroorotate + Menaquinone 8 → Menaquinol 8 + Orotate  (cytosol)
   Genes: pyrD

17. Orotidine-5'-phosphate decarboxylase (OMPDC), EC 4.1.1.23
   H+ + Orotidine 5'-phosphate → CO2 + UMP  (cytosol)
   Genes: pyrF

18. Phosphoribosylaminoimidazolesuccinocarboxamide synthase (PRASCSi), EC 6.3.2.6
   5-amino-1-(5-phospho-D-ribosyl)imidazole-4-carboxylate + L-Aspartate + ATP → (S)-2-[5-Amino-1-(5-phospho-D-ribosyl)imidazole-4-carboxamido]succinate + ADP + H+ + Phosphate  (cytosol)
   Genes: purC

19. Adenylosuccinate lyase (ADSL2r), EC 4.3.2.2
   (S)-2-[5-Amino-1-(5-phospho-D-ribosyl)imidazole-4-carboxamido]succinate ⇌ 5-Amino-1-(5-Phospho-D-ribosyl)imidazole-4-carboxamide + Fumarate  (cytosol)
   Genes: purB

20. Adenylsuccinate lyase (ADSL1r), EC 4.3.2.2
   N6-(1,2-Dicarboxyethyl)-AMP ⇌ AMP + Fumarate  (cytosol)
   Genes: purB

21. Fumarate dependent DHORD (DHORDfum), EC 1.3.98.1
   (S)-Dihydroorotate + Fumarate → Orotate + Succinate  (cytosol)

22. Adenylosuccinate synthase (ADSS), EC 6.3.4.4
   L-Aspartate + GTP + IMP → N6-(1,2-Dicarboxyethyl)-AMP + GDP + 2 H+ + Phosphate  (cytosol)
   Genes: purA

23. GMP reductase (GMPR), EC 1.7.1.7
   GMP + 2 H+ + Nicotinamide adenine dinucleotide phosphate - reduced → IMP + Nicotinamide adenine dinucleotide phosphate + Ammonium  (cytosol)
   Genes: guaC

24. IMP dehydrogenase (IMPD), EC 1.1.1.205
   H2O + IMP + Nicotinamide adenine dinucleotide → H+ + Nicotinamide adenine dinucleotide - reduced + Xanthosine 5'-phosphate  (cytosol)
   Genes: guaB

25. GMP synthase (GMPS2), EC 6.3.5.2
   ATP + L-Glutamine + H2O + Xanthosine 5'-phosphate → AMP + L-Glutamate + GMP + 2 H+ + Diphosphate  (cytosol)
   Genes: guaA